A logical model


Species
- Hh: levels 0-1; fixed
- Patched: symbol Ptc; levels 0-1. ﻿Hidalgo, A. and Ingham, P. (1990). Cell patterning in the Drosophila segment: spatial regulation of the segment polarity gene patched. Development 110, 291-301   In the embryo, the distribution of Hh is regulated by the receptor Patched (Ptc).  In the absence of Hh binding, Ptc suppresses the function of Smoothened (Smo) (Taipale et al., 2002).  ﻿Although Ptc represses gsb expression in row 4 cells, this regulatory interaction is absent in row 5 cells and both genes are expressed.  ﻿Although Ptc represses gsbexpression in row 4 cells, this regulatory interaction is absent in row 5 cells and b
- Smo: levels 0-1
- Ci: symbol Ci_act; levels 0-1. Cubitus interruptus (Ci) is the downstream transcription factor of Hh signalling (Hosono et al., 2003).  Ci exists in an activatory and an inhbitory forms.  Th node Ci here represents the activatory form. Hh signalling prmotes promotes the development of VM and FB via Ci (Azpiazu et al., 1996 ; Reichmann et al.,1998).
- Ci: symbol Ci_rep; levels 0-1. Cubitus interruptus (Ci) is the downstream transcription factor of Hh signalling (Hosono et al., 2003).  Ci exists in an activatory and an inhbitory forms.  Th node Ci here represents the activatory form. Hh signalling prmotes promotes the development of VM and FB via Ci (Azpiazu et al., 1996 ; Reichmann et al.,1998).
- Wg: levels 0-1; fixed
- Fz: levels 0-1
- Arm: levels 0-1
- Pan: levels 0-1
- Epidermal growth factor receptor: symbol Egfr; levels 0-1; fixed. DER (Drosophila Epidermal growth factor Receptor homolog), has been shown to fulfill multiple roles during  development. In the embryo, it plays a role in the establishment of ventral ectodermal fates and differentiation of the midline glial cells (Raz and Shilo, 1991, 1992), Malpighian tubule development (Baumann and Skaer, 1993), germ-band retraction, and head development (Schejter and Shilo, 1989; Clifford and Schiipbach 1990).  During imaginal disc development, DER was shown to be essential for the proliferation of disc cells (Clifford and  Schfpbach, 1990), vein and bristle formation in t
- Rolled or MAPK, dpERK: symbol Rl; levels 0-1. Rolled (RL) is essential to the proper functioning of the RAS signalling pathway. After phosphorylation by  DSOR1 and translocation in the nucleus, RL phosphorylates PNT, enabling it to activate pathway target genes.   Cells with a loss of function in rolled, as expected, produce the same cell-death phenotype as seen in an EGF loss of function [43]
- Pointed: symbol Pnt; levels 0-1
- pGro: levels 0-1
- Gro: levels 0-1
- wg: levels 0-1. ﻿Li, X,, and Nol], M. (2993). Role of the goosebezry gene in Drosw~hila ernbryos: Maintenance of wiug/es's expression by a wingles.~-gooseb¢r±y autoregulatory loop. EMBO [ 12, 4499-- 4509.
- en: levels 0-1
- vnd: levels 0-1. ﻿﻿vnd begins to exert its influence on Nb specification as early as the proneural cluster ﻿stage as, in addition to activation of AS-C (Skeath et al. 1994), it also controls activation of two other genes, hkb and svp, in the proneural clusters.   We find that in vnd embryos, intermediate column markers are ectopically expressed in the ventral column. Ind is detected in both ventral and intermediate column neuroectoderm (Fig. 3B; Table 1) and neuroblasts (Fig. 3E; Table 1), although because some ventral neuroblasts do not form in vnd embryos, the intermediate column neu- roblasts often shift to
- ind: levels 0-1
- Dr: levels 0-1. ﻿where the msh domain is patterned due to repression of dpp  Transient: The initial msh expression in the dorsal neuroectoderm was transient and largely disappeared by late stage 9  ﻿Strong repression of ind in dorsal neuro- ectodermal cells near the epidermal source of Dpp relieves Ind-dependent repression ofmsh in adorsal-most stripe ofneuroectodermal cells. Con- sistent with these genetic findings, biochemical studies have identified SEs mediating BMP re- pression in cis-regulatory modules (CRMs) of the msh versus ind genes. Mad/Med/Shn complexes bind with higher affinity to an SE site in t
- gsb: levels 0-1. ﻿Li, X,, and Nol], M. (2993). Role of the goosebezry gene in Drosw~hila ernbryos: Maintenance of wiug/es's expression by a wingles.~-gooseb¢r±y autoregulatory loop. EMBO [ 12, 4499-- 4509.
- svp: levels 0-1. ﻿vnd controls activation of two other genes, hkb and svp, in the proneural clusters doi:10.1101/gad.12.22.3613Genes & Dev. 1998. 12: 3613-3624Cold Spring Harbor Laboratory Press ﻿normal svp expression is lack- ing in the mutant in the ventral proneural cluster c5-2 (A,B), also lacking is a svp- expressing Nb 5-2 (C,D); at stage 10, all the svp-expressing ventral Nbs 4-1, 5-2, and 7-1 are missing (E,F).  ﻿Gsb: the row 5 neuroblast 5-2 (arrowhead) expresses svp-lacZ (c) and divides asymmetrically (inset, c) multiple times. In gsb- embryos, both row 3 (arrow) and row 5 (arrowhead) medial neurobla
- ac: levels 0-1. ﻿﻿﻿﻿Arm and dTcf regulate the transcriptional activation of numerous target genes such as ﻿achaete (ac) (https://doi.org/10.1371/journal.pone.0003893)  Achaete (Ac) is repressed in the neurecto- derm and neuroblasts by Ind. We find that the ac protein is first expressed in a segmentally repeating pattern of clusters of 5-7 ectodermal cells arranged in columns along the ventral neuroectoderm. Even though 5-7 cells initially express ac protein only one, the NB, retains ac protein expression, while the other cells rapidly lose ac protein expression.    Genetic interaction and molecular experiment
- NB7_1: levels 0-1. ﻿Targeted ectopic expression of Vnd promotes ventral-like fates in intermediate and dorsal Nbs and in their progeny
- NB7_4: levels 0-1. Beginning at stage 10, msh expression was re-initiated in many dorsal S3-S5 NBs and their putative neuroectodermal proneural clusters
- NB5_6: levels 0-1
- NB5_3: levels 0-1. ﻿Loss of ind function results in loss of intermediate-column neuroblasts and intermediate-column-derived neurons
- NB5_2: levels 0-1
- hh: levels 0-1. ﻿Li, X,, and Nol], M. (2993). Role of the goosebezry gene in Drosw~hila ernbryos: Maintenance of wiug/es's expression by a wingles.~-gooseb¢r±y autoregulatory loop. EMBO [ 12, 4499-- 4509.
- hkb: levels 0-1. ﻿Li, X,, and Nol], M. (2993). Role of the goosebezry gene in Drosw~hila ernbryos: Maintenance of wiug/es's expression by a wingles.~-gooseb¢r±y autoregulatory loop. EMBO [ 12, 4499-- 4509.

Logical rules
- Patched: level 1 if not Hh; otherwise 0
   inputs: Hh (inhibits)
   PMID 12192414
- Smo: level 1 if not Ptc; otherwise 0
   inputs: Patched (inhibits)
- Ci (Ci_act): level 1 if Smo and not en; otherwise 0
   inputs: Smo (activates), en (inhibits)
   PMID 8985186, PMID 9435291
- Ci (Ci_rep): level 1 if not Smo and not en; otherwise 0
   inputs: Smo (inhibits), en (inhibits)
   PMID 8985186, PMID 9435291
- Fz: level 1 if Wg; otherwise 0
   inputs: Wg (activates)
- Arm: level 1 if Fz; otherwise 0
   inputs: Fz (activates)
- Pan: level 1 if Arm; otherwise 0
   inputs: Arm (activates)
- Rolled or MAPK, dpERK: level 1 if Egfr; otherwise 0
   inputs: Epidermal growth factor receptor (activates)
   PMID 16600911
- Pointed: level 1 if Rl; otherwise 0
   inputs: Rolled or MAPK, dpERK (activates)
- pGro: level 1 if Rl or pGro; otherwise 0
   inputs: Rolled or MAPK, dpERK (activates), pGro (activates)
- Gro: level 1 if not pGro; otherwise 0
   inputs: pGro (inhibits)
- wg: level 1 if (Ci_act or gsb) and not Ci_rep; otherwise 0
   inputs: Ci (Ci_rep) (inhibits), Ci (Ci_act) (activates), gsb (activates)
- en: level 1 if Pan; otherwise 0
   inputs: Pan (activates)
- vnd: level 1 if Pnt and not ind; otherwise 0
   inputs: Pointed (activates), ind (inhibits)
- ind: level 1 if not vnd and not Gro; otherwise 0
   inputs: Gro (inhibits), vnd (inhibits)
- Dr: level 1 if not vnd and not ind; otherwise 0
   inputs: vnd (inhibits), ind (inhibits)
- gsb: level 1 if not Ptc and wg; otherwise 0
   inputs: wg (activates), Patched (inhibits)
- svp: level 1 if gsb or vnd; otherwise 0
   inputs: gsb (activates), vnd (activates)
- ac: level 1 if not ind and (vnd or Pan); otherwise 0
   inputs: Pan (activates), vnd (activates), ind (inhibits)
- NB7_1: level 1 if en and vnd and ac; otherwise 0
   inputs: ac (activates), en (activates), vnd (activates)
- NB7_4: level 1 if en and ac and Dr; otherwise 0
   inputs: Dr (activates), ac (activates), en (activates)
- NB5_6: level 1 if wg and Dr; otherwise 0
   inputs: wg (activates), Dr (activates)
- NB5_3: level 1 if wg and ind; otherwise 0
   inputs: wg (activates), ind (activates)
- NB5_2: level 1 if wg and vnd and svp; otherwise 0
   inputs: wg (activates), svp (activates), vnd (activates)
- hh: otherwise 0
   inputs: Ci (Ci_rep) (inhibits)
- hkb: otherwise 0
   inputs: wg (activates), hh (activates), vnd (activates)

This is Oct_21_checked (GINsim logical model, repository ozlembahar/devo-logic).